Reaction: formaldehyde + 5,10-Dihydro-5-methylphenazine ethosulfate = methanol + Phenazine ethosulfate
Not balanced or not checked.
Compounds:
- formaldehyde (MNXM1364673; chebi:16842), CH2O, charge 0, SMILES [H]C([H])=O
- 5,10-Dihydro-5-methylphenazine ethosulfate (MNXM166515; sabiorkM:21140)
- methanol (MNXM729799; chebi:17790), CH4O, charge 0, SMILES [H]OC([H])([H])[H]
- Phenazine ethosulfate (MNXM737107; sabiorkM:21181), C16H18N2O4S, charge 0, SMILES CCOS(=O)(=O)[O-].CC[N+]1=C2C=CC=CC2=NC2=CC=CC=C21

The same reaction in each source database:
- SABIO-RK: Methanol + Phenazine ethosulfate = Formaldehyde + 5,10-Dihydro-5-methylphenazine ethosulfate

Names: methanol dehydrogenase (cytochrome c)
EC numbers: 1.1.2.7 (methanol dehydrogenase (cytochrome c))
Source identifiers: SABIO-RK 7136
MetaNetX MNXR141739
